An enzyme class
Reactions measured:
- Primary alcohol + Acceptor <-> Aldehyde + Reduced acceptor
- Methanol + PQQ <-> Formaldehyde + PQQH2
- 2-Chloroethanol + PQQ <-> Chloroacetaldehyde + PQQH2
- Formate + Cytochrome c <-> Formaldehyde + Reduced cytochrome c
- 2-Propyn-1-al + PQQH2 <-> 2-Propyn-1-ol + PQQ
- 3-Butyn-1-al + PQQH2 <-> 3-Butyn-1-ol + PQQ
- Ethanol + PQQ <-> Acetaldehyde + PQQH2
- Methanol + Phenazine ethosulfate <-> Formaldehyde + 5,10-Dihydro-5-methylphenazine ethosulfate

EC 1.1.2.7, methanol dehydrogenase (cytochrome c) (SABIO-RK enzyme)
Other names: methanol:cytochrome c oxidoreductase; methanol dehydrogenase; MDH
Class: Oxidoreductases > Acting on the CH-OH group of donors > With a cytochrome as acceptor